Reaction: ATP + N-Heptylpantothenamide <-> ADP + N-Heptylpantothenamide 4-phosphate (SABIO-RK)

Escherichia coli: pantothenate kinase (EC 2.7.1.33), coaA (P0A6I3). Source: The structure of the pantothenate kinase.ADP.pantothenate ternary complex reveals the relationship between the binding sites for substrate, allosteric regulator, and antimetabolites (PMID 15136582).
  - N-Heptylpantothenamide + ATP => ADP + N-Heptylpantothenamide 4-phosphate; rate law Sequential ordered; recombinant; pH 7.5, 37 °C; Km(N-Heptylpantothenamide) 0.000124 M, concentration(ATP) 0.00025 M, concentration(unknown compound) 0.0025 mg/ml
Staphylococcus aureus: pantothenate kinase (EC 2.7.1.33), coaW (Q2FWC7). Source: A pantothenate kinase from Staphylococcus aureus refractory to feedback regulation by coenzyme A (PMID 15548531).
  - ATP + N-Heptylpantothenamide => ADP + N-Heptylpantothenamide 4-phosphate; recombinant; pH 7.5, 37 °C; concentration(ATP) 0.00025 M, kcat/Km(N-Heptylpantothenamide) 5.333e+04 M^-1 s^-1, concentration(N-Heptylpantothenamide) 2.5e-05 to 4e-05 M, kcat 0.425 s^-1, Km(N-Heptylpantothenamide) 8e-06 M